PPAR activation pathway and its target genes
PPAR Ligands for Cancer Chemoprevention. Yumiko Yasui, et al. PPAR Res. 2008;2008:548919. PMC2377329, F1

Candidate Homo sapiens genes, from OCR of the figure and alias matching: RXRB, PPARA, RXRG, RXRA, PPARG, PPARD
